EC 3.2.1.22: alpha-galactosidase (BRENDA) (part 8 of 19)
Reaction: Hydrolysis of terminal, non-reducing alpha-D-galactose residues in alpha-D-galactosides, including galactose oligosaccharides, galactomannans and galactolipids

IC50:
- 0.000048 mM for 1-deoxygalactonojirimycin (IC50 48 nM with mutant enzyme S65A); Homo sapiens [Ishii 2000]
- 0.000058 mM for 1-deoxygalactonojirimycin (IC50 58 nM with mutant enzyme S65D); Homo sapiens [Ishii 2000]
- 0.000059 mM for 1-deoxygalactonojirimycin (IC50 59 nM with wild-type enzyme); Homo sapiens [Ishii 2000]
- 0.000063 mM for 1-deoxygalactonojirimycin (IC50: 63 nM with mutant enzyme S65T); Homo sapiens [Ishii 2000]
- 6.9 mM for (2S,3R,4R,5S)-2-(hydroxymethyl)-5-[(methylamino)methyl]pyrrolidine-3,4-diol; Coffea arabica [Ganesan 2010]
- 8.1 mM for (2S,3R,4R,5S)-2-[(ethylamino)methyl]-5-(hydroxymethyl)pyrrolidine-3,4-diol; Coffea arabica [Ganesan 2010]

KM:
- hydrolysis of alpha-galactosides with poor leaving groups is Michaelian, but that of substrates with good leaving groups exhibits pronounced apparent substrate inhibition, with Kis values similar to Km values; Phanerodontia chrysosporium [Brumer III 1999b]
- 0.00135 mM for melibiose; Yersinia pestis [Cao 2008]
- 0.03 mM for alpha-D-galactosyl fluoride (temperature not specified in the publication, pH 5); Phanerodontia chrysosporium [Brumer III 1999b]
- 0.037 mM for 2,4-dinitrophenyl alpha-D-galactoside (wild type enzyme, in 200 mM sodium citrate buffer (pH 5.0), at 37°C); Thermotoga maritima [Comfort 2007]
- 0.039 mM for beta-naphthyl alpha-D-galactoside (wild type enzyme, in 200 mM sodium citrate buffer (pH 5.0), at 37°C); Thermotoga maritima [Comfort 2007]
- 0.04 mM for 4-nitrophenyl alpha-D-galactopyranoside (pH 5.0, 65°C, wild-type enzyme); Thermotoga maritima [Cobucci-Ponzano 2011]
- 0.048 mM for 4-O-methylphenyl alpha-D-galactoside (wild type enzyme, in 200 mM sodium citrate buffer (pH 5.0), at 37°C); Thermotoga maritima [Comfort 2007]
- 0.05 mM for ceramide trihexoside; Homo sapiens [Mae Wan Ho 1973]
- 0.075 mM for p-nitrophenyl alpha-D-galactopyranoside (pH 5, 75°C); Thermotoga maritima [Miller 2001]
- 0.08 mM for 4-nitrophenyl alpha-D-galactoside (wild type enzyme, in 200 mM sodium citrate buffer (pH 5.0), at 37°C); Thermotoga maritima [Comfort 2007]
- 0.08 mM for p-nitrophenyl alpha-D-galactoside; Thermotoga maritima [Liebl 1998]
- 0.083 mM for 4-nitrophenyl alpha-D-galactoside (mutant enzyme D327G, in 200 mM sodium citrate buffer (pH 5.0), at 37°C); Thermotoga maritima [Comfort 2007]
- 0.085 mM for p-nitrophenyl alpha-D-galactopyranoside (in 50 mM citric acid-Na2HPO4 buffer (pH 5.0) at 80°C); Saccharolobus solfataricus [Brouns 2006]
- 0.086 mM for 3,4-dimethylphenyl alpha-D-galactoside (wild type enzyme, in 200 mM sodium citrate buffer (pH 5.0), at 37°C); Thermotoga maritima [Comfort 2007]
- 0.088 mM for 4-O-methylphenyl alpha-D-galactoside (mutant enzyme D327G, in 200 mM sodium citrate buffer (pH 5.0), at 37°C); Thermotoga maritima [Comfort 2007]
- 0.089 mM for 3,4-dimethylphenyl alpha-D-galactoside (mutant enzyme D327G, in 200 mM sodium citrate buffer (pH 5.0), at 37°C); Thermotoga maritima [Comfort 2007]
- 0.09-0.15 mM for ceramide trihexoside; Homo sapiens [Poulos 1978]
- 0.096 mM for 3-nitrophenyl alpha-D-galactoside (wild type enzyme, in 200 mM sodium citrate buffer (pH 5.0), at 37°C); Thermotoga maritima [Comfort 2007]
- 0.1 mM for 4-nitrophenyl alpha-D-galactopyranoside (37°C, pH 5.0, mutant enzyme 328A); Thermotoga maritima [Bobrov 2013]
- 0.1 mM for 4-nitrophenyl alpha-D-galactopyranoside (37°C, pH 5.0, mutant enzyme F194K); Thermotoga maritima [Bobrov 2013]
- 0.1 mM for 4-nitrophenyl alpha-D-galactopyranoside (pH 5.0, 65°C, mutant enzyme D327G); Thermotoga maritima [Cobucci-Ponzano 2011]
- 0.1 mM for 4-nitrophenyl alpha-D-galactoside (pH 5.0, 65°C); Aspergillus terreus [Shankar 2009]
- 0.104 mM for 4-bromophenyl alpha-D-galactoside (mutant enzyme D327G, in 200 mM sodium citrate buffer (pH 5.0), at 37°C); Thermotoga maritima [Comfort 2007]
- 0.11 mM for 4-nitrophenyl alpha-D-galactopyranoside (37°C, pH 5.0, mutant enzyme G385L); Thermotoga maritima [Bobrov 2013]
- 0.11 mM for 4-nitrophenyl alpha-D-galactopyranoside (37°C, pH 5.0, mutant enzyme P402S); Thermotoga maritima [Bobrov 2013]
- 0.11 mM for 4-nitrophenyl alpha-D-galactopyranoside (37°C, pH 5.0, wild-type enzyme); Thermotoga maritima [Bobrov 2013]
- 0.111 mM for 4-bromophenyl alpha-D-galactoside (wild type enzyme, in 200 mM sodium citrate buffer (pH 5.0), at 37°C); Thermotoga maritima [Comfort 2007]
- 0.12 mM for 4-nitrophenyl alpha-D-galactopyranoside (pH 5.0, 65°C, mutant enzyme D327G, assay performed in 500 mM NaN3); Thermotoga maritima [Cobucci-Ponzano 2011]
- 0.12 mM for 4-nitrophenyl alpha-D-galactoside; Escherichia coli [Kawamura 1976]
- 0.13 mM for galactinol (alpha-galactosidase I); Vicia faba [Dey 1972]
- 0.133 mM for 2-nitrophenyl alpha-D-galactoside (mutant enzyme D327G, in 200 mM sodium citrate buffer (pH 5.0), at 37°C); Thermotoga maritima [Comfort 2007]
- 0.135 mM for 2,4-dinitrophenyl alpha-D-galactoside (mutant enzyme D327G, in 200 mM sodium citrate buffer (pH 5.0), at 37°C); Thermotoga maritima [Comfort 2007]
- 0.14 mM for 3-nitrophenyl alpha-D-galactoside (mutant enzyme D327G, in 200 mM sodium citrate buffer (pH 5.0), at 37°C); Thermotoga maritima [Comfort 2007]
- 0.143 mM for 2,5-dinitrophenyl alpha-D-galactoside (wild type enzyme, in 200 mM sodium citrate buffer (pH 5.0), at 37°C); Thermotoga maritima [Comfort 2007]
- 0.143 mM for 2-nitrophenyl alpha-D-galactoside (wild type enzyme, in 200 mM sodium citrate buffer (pH 5.0), at 37°C); Thermotoga maritima [Comfort 2007]
- 0.15 mM for p-nitrophenyl alpha-D-galactoside (tetramer); Glycine max [Del Campillo 1982]
- 0.16 mM for 4-nitrophenyl alpha-D-galactopyranoside; Athelia rolfsii [Kaji 1972]
- 0.16 mM for 6-bromo-2-naphthyl alpha-D-galactoside (temperature not specified in the publication, pH 5); Phanerodontia chrysosporium [Brumer III 1999b]
- 0.17 mM for 4-nitrophenyl alpha-D-galactopyranoside; Corynebacterium murisepticum [Nadkarni 1992]
- 0.176 mM for phenyl alpha-D-galactoside (wild type enzyme, in 200 mM sodium citrate buffer (pH 5.0), at 37°C); Thermotoga maritima [Comfort 2007]
- 0.18 mM for globtriglycosylceramide; Homo sapiens [Dean 1979a]
- 0.19 mM for 4-nitrophenyl alpha-D-galactoside (mutant enzyme D415N, in 40 mM sodium phosphate buffer, pH 6.0, at 35°C); Bacteroides thetaiotaomicron [Okuyama 2009]
- 0.2 mM for 4-nitrophenyl alpha-D-galactopyranoside (temperature not specified in the publication, pH 5); Phanerodontia chrysosporium [Brumer III 1999b]
- 0.2 mM for 4-nitrophenyl-alpha-D-galactopyranoside (pH 5, 40°C); Aspergillus terreus [Ferreira 2011]
- 0.2 mM for o-nitrophenyl-beta-D-galactopyranose (alpha-galactosidase II); Bacteroides ovatus [Gheradini 1985]
- 0.2 mM for p-nitrophenyl-beta-D-galactopyranose (alpha-galactosidase II); Bacteroides ovatus [Gheradini 1985]
- 0.21 mM for 4-nitrophenyl alpha-D-galactopyranoside (wild type enzyme isoform AgaA, in 100 mM potassium phosphate buffer, pH 6.5, at 25°C); Geobacillus stearothermophilus [Merceron 2012]
- 0.22 mM for 1-naphthyl alpha-D-galactoside (temperature not specified in the publication, pH 5); Phanerodontia chrysosporium [Brumer III 1999b]
- 0.22 mM for p-nitrophenyl alpha-D-galactopyranoside (pH 4.5, 50°C, isoenzyme alpha-Gal II); Aspergillus niger [Ademark 2001]
- 0.22 mM for p-nitrophenyl alpha-D-galactoside (alpha-galactosidase II); Solanum lycopersicum [Pressey 1984]
- 0.22 mM for p-nitrophenyl alpha-D-galactoside (larger form); Cucumis sativus [Smart 1980]
- 0.22 mM for stachyose (pH 5.0, 40°C); Penicillium canescens [Sinitsyna 2008]
- 0.221 mM for p-nitrophenyl alpha-D-galactopyranoside; Arachis hypogaea [Bryant 2001]
- 0.225 mM for beta-naphthyl alpha-D-galactoside (mutant enzyme D327G, in 200 mM sodium citrate buffer (pH 5.0), at 37°C); Thermotoga maritima [Comfort 2007]
- 0.23 mM for p-nitrophenyl-alpha-D-galactopyranoside (alpha-galactosidase II, pH 6); Geobacillus stearothermophilus [Pederson 1980]
- 0.24 mM for 4-nitrophenyl alpha-D-galactopyranoside (mutant enzyme W336F of isoform AgaA, in 100 mM potassium phosphate buffer, pH 6.5, at 25°C); Geobacillus stearothermophilus [Merceron 2012]
- 0.24 mM for 4-nitrophenyl-alpha-D-galactopyranoside (mutant Q251W, pH 7.4, 30°C); Saccharomyces cerevisiae [Fernandez-Leiro 2010b]
- 0.24 mM for p-nitrophenyl alpha-D-galactopyranoside (pH 4.5, 50°C, isoenzyme alpha-Gal IV); Aspergillus niger [Ademark 2001]
- 0.243 mM for 2,5-dinitrophenyl alpha-D-galactoside (mutant enzyme D327G, in 200 mM sodium citrate buffer (pH 5.0), at 37°C); Thermotoga maritima [Comfort 2007]
- 0.26 mM for 2-nitrophenyl alpha-D-galactopyranoside; Athelia rolfsii [Kaji 1972]
- 0.26 mM for p-nitrophenyl alpha-D-galactoside; Lens culinaris [Dey 1994]
- 0.26 mM for p-nitrophenyl-alpha-D-galactoside (cell wall alpha-galactosidase I); Lens culinaris [Corchete 1987]
- 0.27 mM for 4-nitrophenyl-alpha-D-galactopyranoside; Bifidobacterium breve [Zhao 2008]
- 0.27 mM for 4-nitrophenyl-alpha-D-galactopyranoside (pH 5, 37°C); Aspergillus nidulans [Nakai 2010]
- 0.27 mM for p-nitrophenyl alpha-D-galactopyranoside (pH 4.5, 50°C, isoenzyme alpha-Gal III); Aspergillus niger [Ademark 2001]
- 0.28 mM for 2-nitrophenyl alpha-D-galactoside (pH 5.0, 65°C); Aspergillus terreus [Shankar 2009]
- 0.28 mM for digalactosylceramide; Homo sapiens [Dean 1979a]
- 0.28 mM for p-nitrophenyl alpha-D-galactose (alpha-galactosidase I); Lupinus angustifolius [Plant 1982]
- 0.29 mM for 4-nitrophenyl alpha-D-glucopyranoside (at pH 4.6 and 50°C); Diehliomyces microsporus [Yang 2015]
- 0.29 mM for 4-nitrophenyl-alpha-D-galactopyranoside (pH 4.5, 50°C); Rasamsonia emersonii [Simila 2010]
- 0.29 mM for p-nitrophenyl-alpha-D-galactoside (protein bodies alpha-galactosidase I); Lens culinaris [Corchete 1987]
- 0.29-0.35 mM for p-nitrophenyl alpha-D-galactopyranoside; Caldanaerobius polysaccharolyticus [King 2002]
- 0.3 mM for 2-nitrophenyl alpha-D-galactopyranoside (temperature not specified in the publication, pH 5); Phanerodontia chrysosporium [Brumer III 1999b]
- 0.3 mM for o-nitrophenyl-beta-D-galactopyranose (alpha-galactosidase II); Bacteroides ovatus [Gheradini 1985]
- 0.3 mM for stachyose (alpha-galactosidase II); Bacteroides ovatus [Gheradini 1985]
- 0.31 mM for 4-nitrophenyl alpha-D-galactoside (wild type enzyme, in 40 mM sodium phosphate buffer, pH 6.0, at 35°C); Bacteroides thetaiotaomicron [Okuyama 2009]
- 0.31 mM for p-nitrophenyl alpha-D-galactoside; Trametes cinnabarina [Ohtakara 1984]
- 0.31 mM for p-nitrophenyl-alpha-D-galactoside (cell wall alpha-galactosidase II); Lens culinaris [Corchete 1987]
- 0.32 mM for 4-nitrophenyl alpha-D-galactopyranoside (37°C, pH 5.0, mutant enzyme L195C); Thermotoga maritima [Bobrov 2013]
- 0.32 mM for 4-nitrophenyl alpha-D-galactoside (mutant enzyme E470Q, in 40 mM sodium phosphate buffer, pH 6.0, at 35°C); Bacteroides thetaiotaomicron [Okuyama 2009]
- 0.32 mM for 4-nitrophenyl-alpha-D-galactopyranoside (pH 5.0, 55°C); Debaryomyces hansenii [Viana 2009]
- 0.32 mM for p-nitrophenyl alpha-D-galactoside (smaller form); Cucumis sativus [Smart 1980]
- 0.32 mM for p-nitrophenyl-alpha-D-galactopyranoside; Trametes cinnabarina [Mitsutomi 1985]
- 0.324 mM for phenyl alpha-D-galactoside (mutant enzyme D327G, in 200 mM sodium citrate buffer (pH 5.0), at 37°C); Thermotoga maritima [Comfort 2007]
- 0.33 mM for o-nitrophenyl alpha-D-galactoside; Prunus dulcis [Dey 1972]
- 0.33 mM for stachyose (pH 5.0, 65°C); Aspergillus terreus [Shankar 2009]
- 0.35 mM for 4-nitrophenyl alpha-D-galactoside (alpha-D-galactosidase A); Cocos nucifera [Mujer 1984]
- 0.36 mM for 4-nitrophenyl alpha-D-galactopyranoside (pH 4.5, 50°C); Rhizomucor miehei [Katrolia 2012]
- 0.38 mM for p-nitrophenyl alpha-D-galactoside; Geobacillus stearothermophilus [Fridjonsson 1999]
- 0.38 mM for p-nitrophenyl alpha-D-galactoside (alpha-galactosidase I); Vicia faba [Dey 1972]
- 0.39 mM for melibiose (pH 4.5, 50°C, isoenzyme alpha-Gal II); Aspergillus niger [Ademark 2001]
- 0.39 mM for p-nitrophenyl alpha-D-galactoside (monomer); Glycine max [Del Campillo 1982]
- 0.4 mM for p-nitrophenyl alpha-D-galactopyranoside (pH 6.0, 40°C); Ganoderma lucidum [Sripuan 2003]
- 0.4 mM for p-nitrophenyl-beta-D-galactopyranose (alpha-galactosidase II); Bacteroides ovatus [Gheradini 1985]
- 0.42 mM for p-nitrophenyl alpha-D-galactoside; Stachys affinis [Ueno 1980]
- 0.42 mM for raffinose (pH 5.0, 65°C); Aspergillus terreus [Shankar 2009]
- 0.43 mM for 4-nitrophenyl alpha-D-galactopyranoside (37°C, pH 5.0, mutant enzyme P402D); Thermotoga maritima [Bobrov 2013]
- 0.44 mM for 4-nitrophenyl alpha-D-galactopyranoside (mutant enzyme W336A of isoform AgaA, in 100 mM potassium phosphate buffer, pH 6.5, at 25°C); Geobacillus stearothermophilus [Merceron 2012]
- 0.45 mM for 4-methylumbelliferyl alpha-D-galactoside; Poterioochromonas malhamensis [Dey 1981b]
- 0.45 mM for 4-nitrophenyl alpha-D-galactoside (pH 5.0, 40°C); Tachigali multijuga [Fialho 2008]
- 0.45 mM for p-nitrophenyl alpha-D-galactoside (alpha-galactosidase II); Vicia faba [Dey 1972]
- 0.47 mM for 4-nitrophenyl alpha-D-galactopyranoside (immobilized enzyme, at pH 5.0 and 40°C); Debaryomyces hansenii [Baffa Junior 2018]
- 0.47 mM for 4-nitrophenyl alpha-D-galactoside; Micrococcus sp. [Akiba 1976]
- 0.47 mM for p-nitrophenyl-alpha-D-galactopyranoside (alpha-galactosidase I, pH 7); Geobacillus stearothermophilus [Pederson 1980]
- 0.48 mM for 4-nitrophenyl alpha-D-galactopyranoside (pH 5.0, 40°C); Penicillium canescens [Sinitsyna 2008]
- 0.49 mM for raffinose (pH 5.0, 40°C); Penicillium canescens [Sinitsyna 2008]
- 0.5 mM for 4-methylumbelliferyl alpha-D-galactoside (50°C, pH 4.5); Thermomyces lanuginosus [Puchart 2000]
- 0.5 mM for raffinose; Aspergillus niger [Adya 1977]
- 0.51 mM for 4-nitrophenyl alpha-D-galactoside; Yersinia pestis [Cao 2008]
- 0.52 mM for p-nitrophenyl alpha-D-galactopyranoside (isoenzyme AgaS-b2); Phlebia radiata [Prendecka 2003]
- 0.53 mM for p-nitrophenyl alpha-D-galactoside; Prunus dulcis [Dey 1972]
- 0.53 mM for p-nitrophenyl-alpha-D-galactopyranoside (alpha-galactosidase II, pH 7); Geobacillus stearothermophilus [Pederson 1980]
- 0.54 mM for p-nitrophenyl alpha-D-galactopyranoside (at 30°C); Talaromyces flavus [Simerska 2007]
- 0.54 mM for p-nitrophenyl alpha-D-galactoside (alpha-galactosidase I); Solanum lycopersicum [Pressey 1984]
- 0.56 mM for p-nitrophenyl alpha-D-galactose (alpha-galactosidase II); Lupinus angustifolius [Plant 1982]
- 0.59 mM for p-nitrophenyl-alpha-D-galactopyranoside (alpha-galactosidase I, pH 6); Geobacillus stearothermophilus [Pederson 1980]
- 0.61 mM for 4-nitrophenyl alpha-D-galactopyranoside (pH 5.0, 40°C); Penicillium canescens [Sinitsyna 2008]
- 0.62 mM for 6-bromo-2-naphthyl alpha-D-galactoside (alpha-galactosidase II); Vicia faba [Dey 1972]
- 0.65 mM for 4-nitrophenyl-alpha-D-galactopyranoside (pH 6.0, 36°C); Saccharopolyspora erythraea [Post 2005]
- 0.65 mM for p-nitrophenyl-alpha-D-galactoside (pH 6, 36°C); Saccharopolyspora erythraea [Post 2005]
- 0.66 mM for 4-nitrophenyl-alpha-D-galactopyranoside (pH 5, 40°C); Aspergillus terreus [Ferreira 2011]
- 0.66 mM for raffinose (pH 5.5, 37°C); Bifidobacterium breve [Xiao 2000]
- 0.69 mM for galactinol (alpha-galactosidase II); Vicia faba [Dey 1972]
- 0.69 mM for o-nitrophenyl alpha-D-galactoside (alpha-galactosidase II); Vicia faba [Dey 1972]
- 0.69 mM for p-nitrophenyl alpha-D-galactopyranoside (isoenzyme AgaS-m2); Phlebia radiata [Prendecka 2003]
- 0.71 mM for p-nitrophenyl alpha-D-galactoside; Poterioochromonas malhamensis [Dey 1981b]
- 0.72 mM for 3-nitrophenyl alpha-D-galactopyranoside; Aspergillus ficuum [Zapater 1990]
- 0.72 mM for 4-nitrophenyl-alpha-D-galactopyranoside (pH 5, 40°C); Aspergillus terreus [Ferreira 2011]
- 0.74 mM for p-nitrophenyl alpha-D-galactopyranoside (pH 7, 98°C); Thermotoga neapolitana [Miller 2001]
- 0.75 mM for 4-nitrophenyl alpha-D-galactopyranoside; Phaseolus vulgaris [Dhar 1994]
- 0.76 mM for p-nitrophenyl alpha-D-galactopyranoside (enzyme form P2); Glycine max [Guimaraes 2001]
- 0.76 mM for p-nitrophenyl alpha-D-galactoside; Prunus dulcis [Malhotra 1967]
- 0.77 mM for melibiose (alpha-galactosidase II); Vicia faba [Dey 1972]
- 0.774 mM for alpha-D-Gal-(1->3)-L-Ara (at pH 6.0 and 40°C); Bifidobacterium longum subsp. Longum [Sasaki 2021]
- 0.78 mM for o-cresyl alpha-D-galactoside (alpha-galactosidase II); Vicia faba [Dey 1972]
- 0.8 mM for 4-nitrophenyl alpha-D-galactoside; Monascus pilosus [Wong 1986]
- 0.8 mM for melibiose; Trametes cinnabarina [Ohtakara 1984]
- 0.83 mM for 4-nitrophenyl alpha-D-galactopyranoside (wild type enzyme isoform AgaB, in 100 mM potassium phosphate buffer, pH 6.5, at 25°C); Geobacillus stearothermophilus [Merceron 2012]
- 0.83 mM for m-chlorophenyl alpha-D-galactoside (alpha-galactosidase I); Vicia faba [Dey 1972]
- 0.83 mM for p-nitrophenyl-alpha-D-galactopyranoside; Saccharum officinarum [Chinen 1981]
- 0.84 mM for 2-nitrophenyl alpha-D-galactopyranoside; Aspergillus ficuum [Zapater 1990]
- 0.84 mM for 4-nitrophenyl alpha-D-galactopyranoside (mutant enzyme W336N of isoform AgaA, in 100 mM potassium phosphate buffer, pH 6.5, at 25°C); Geobacillus stearothermophilus [Merceron 2012]
- 0.87 mM for p-aminophenyl alpha-D-galactoside (alpha-galactosidase II); Vicia faba [Dey 1972]
- 0.95 mM for p-aminophenyl alpha-D-galactoside (alpha-galactosidase I); Vicia faba [Dey 1972]
- 0.96 mM for melibiose (alpha-galactosidase I); Vicia faba [Dey 1972]
- 1 mM for 4-nitrophenyl alpha-D-galactoside; Bacillus sp. (in: Bacteria) [Akiba 1976]
- 1 mM for alpha-phenylgalactoside (alpha-galactosidase II); Coffea sp. [Courtois 1966]
- 1 mM for melibiose (pH 4.5, 50°C, isoenzyme alpha-Gal I); Aspergillus niger [Ademark 2001]
- 1 mM for p-cresyl alpha-D-galactoside (alpha-galactosidase II); Vicia faba [Dey 1972]
- 1 mM for p-nitrophenyl alpha-D-galactoside; Cucurbita pepo [Gaudreault 1983]
- 1.06 mM for 4-nitrophenyl-alpha-D-galactopyranoside (37°C); Fusarium sp. [Cao 2009a]
- 1.09 mM for p-nitrophenyl-alpha-D-galactoside (alpha-galactosidase 3); Carica papaya [Soh 2006]
- 1.1 mM for 3-nitrophenyl alpha-D-galactopyranoside; Phaseolus vulgaris [Dhar 1994]
- 1.1 mM for p-nitrophenyl alpha-D-galactopyranoside (at 55°C); Pleurotus floridanus [Ramalingam 2007]
- 1.11 mM for phenyl alpha-D-galactoside (alpha-galactosidase I); Vicia faba [Dey 1972]
- 1.13 mM for 4-nitrophenyl alpha-D-galactopyranoside (pH not specified in the publication, temperature not specified in the publication); Thermomyces lanuginosus [Rezessy-Szabo 2007b]
- 1.13 mM for p-nitrophenyl alpha-D-galactopyranoside (at 55°C, in 50 mM citrate buffer (pH 4.2)); Thermomyces lanuginosus [Rezessy-Szabo 2007a]
- 1.14 mM for o-nitrophenyl alpha-D-galactoside (alpha-galactosidase I); Vicia faba [Dey 1972]
- 1.15 mM for stachyose; Trametes cinnabarina [Ohtakara 1984]
- 1.17 mM for m-chlorophenyl alpha-D-galactoside (alpha-galactosidase II); Vicia faba [Dey 1972]
- 1.17 mM for stachyose (at 55°C, in 50 mM citrate buffer (pH 4.2)); Thermomyces lanuginosus [Rezessy-Szabo 2007a]
- 1.17 mM for stachyose (pH not specified in the publication, temperature not specified in the publication); Thermomyces lanuginosus [Rezessy-Szabo 2007b]
- 1.2 mM for p-nitrophenyl alpha-D-galactoside; Trichoderma reesei [Zeilinger 1993]
- 1.25 mM for phenyl alpha-D-galactoside (alpha-galactosidase II); Vicia faba [Dey 1972]
- 1.3 mM for melibiose; Trichoderma reesei [Zeilinger 1993]
- 1.3 mM for o-nitrophenyl alpha-D-galactoside (alpha-galactosidase III); Aspergillus tamarii [Civas 1984a]
- 1.3 mM for o-nitrophenyl-alpha-N-acetyl-galactosaminide (alpha-galactosidase B); Homo sapiens [Dean 1979b]
- 1.31 mM for 4-nitrophenyl alpha-D-galactopyranoside (pH 5.0, 37°C); Thermothielavioides terrestris [Saad 2012]
- 1.33 mM for 4-nitrophenyl alpha-D-galactopyranoside (mutant enzyme W336D of isoform AgaA, in 100 mM potassium phosphate buffer, pH 6.5, at 25°C); Geobacillus stearothermophilus [Merceron 2012]
- 1.33 mM for o-cresyl alpha-D-galactoside (alpha-galactosidase I); Vicia faba [Dey 1972]
- 1.35 mM for p-nitrophenyl-alpha-D-galactoside (alpha-galactosidase 2); Carica papaya [Soh 2006]
- 1.36 mM for p-nitrophenyl-alpha-D-galactoside (alpha-galactosidase 1); Carica papaya [Soh 2006]
- 1.38 mM for m-cresyl alpha-D-galactoside (alpha-galactosidase I); Vicia faba [Dey 1972]
- 1.4 mM for 4-nitrophenyl-alpha-D-galactopyranoside (mutant Q251A, pH 7.4, 30°C); Saccharomyces cerevisiae [Fernandez-Leiro 2010b]
- 1.4 mM for melibiose (pH 6, 36°C); Saccharopolyspora erythraea [Post 2005]
- 1.4 mM for melibiose (pH 6.0, 36°C); Saccharopolyspora erythraea [Post 2005]
- 1.4 mM for o-nitrophenyl alpha-D-galactoside; Cucurbita pepo [Gaudreault 1983]
- 1.4 mM for p-nitrophenyl alpha-D-galactopyranoside (pH 4.5, 50°C, isoenzyme alpha-Gal I); Aspergillus niger [Ademark 2001]
- 1.46 mM for 4-nitrophenyl alpha-D-galactopyranoside; Aspergillus ficuum [Zapater 1990]
- 1.5 mM for melibiose; Micrococcus sp. [Akiba 1976]
- 1.5 mM for p-nitrophenyl alpha-D-galactoside (alpha-galactosidase I); Vigna unguiculata [Alani 1989]
- 1.54 mM for p-cresyl alpha-D-galactoside (alpha-galactosidase I); Vicia faba [Dey 1972]

References:
[Plant 1982] Plant, A.R.; Moore, K.G. alpha-D-Mannosidase and alpha-D-galactosidase from protein bodies of Lupinus angustifolius cotyledons (1982), Phytochemistry, 21, 985-989.
[Mae Wan Ho 1973] Mae Wan Ho Hydrolysis of ceramide trihexoside by a specific alpha-galactosidase from human liver (1973), Biochem. J., 133, 1-10.
[Poulos 1978] Poulos, A.; Beckman, K. Trihexosylceramide alpha-galactosidase of human leucocytes (1978), Clin. Chim. Acta, 89, 35-45.
[Dey 1972] Dey, P.M.; Pridham, J.B. Biochemistry of alpha-galactosidases (1972), Adv. Enzymol. Relat. Areas Mol. Biol., 36, 91-130.
[Courtois 1966] Courtois, J.E.; Petek, F. alpha-Galactosidase from coffee beans (1966), Methods Enzymol., 8, 565-571.
[Mitsutomi 1985] Mitsutomi, M.; Uchida, Y.; Ohtakara, A. Immobilization of thermostable alpha-galactosidase from Pycnoporus cinnabarinus on chitin and some properties of the immobilized enzyme (1985), J. Ferment. Technol., 63, 325-329.
[Alani 1989] Alani, S.R.; Smith, D.M.; Markakis, P. alpha-Galactosidases of Vigna unguiculata (1989), Phytochemistry, 28, 2047-2051.
[Corchete 1987] Corchete, M.P.; Guerra, H. alpha- and beta-Galactosidase activities in protein bodies and cell walls of lentil seed cotyledons (1987), Phytochemistry, 26, 927-932.
[Wong 1986] Wong, H.C.; Hu, C.A.; Yeh, H.L.; Su, W.; Lu, H.C.; Lin, C.F. Production, purification and characterization of alpha-galactosidase from Monascus pilosus (1986), Appl. Environ. Microbiol., 52, 1147-152.
[Mujer 1984] Mujer, C.V.; Ramirez, D.A.; Mendoza, E.M.T. Coconut alpha-D-galactosidase isoenzymes: isolation, purification and characterization (1984), Phytochemistry, 23, 1251-1254.
[Gheradini 1985] Gheradini, F.; Babcock, M.; Salyers, A.A. Purification and characterization of two alpha-galactosidases associated with catabolism of guar gum and other alpha-galactosides by Bacteroides ovatus (1985), J. Bacteriol., 161, 500-506.
[Ohtakara 1984] Ohtakara, A.; Mitsutomi, M.; Uchida, Y. Purification and enzymatic properties of alpha-galactosidase from Pycnoporus cinnabarinus (1984), Agric. Biol. Chem., 48, 1319-1327.
[Civas 1984a] Civas, A.; Eberhard, R.; Le Dizet, P.; Petek, F. Glycosidases induced in Aspergillus tamarii. Secreted alpha-D-galactosidase and beta-D-mannase (1984), Biochem. J., 219, 857-863.
[Pressey 1984] Pressey, R. Tomato alpha-Galactosidases: conversion of human type B erythrocytes to type O (1984), Phytochemistry, 23, 55-58.
[Gaudreault 1983] Gaudreault, P.R.; Webb, J.A. Partial purification and properties of an alkaline alpha-galactosidase from mature leaves of Cucurbita pepo (1983), Plant Physiol., 71, 662-668.
[Del Campillo 1982] Del Campillo, E.; Shannon, M. An alpha-galactosidase with hemagglutinin properties from soybean seeds (1982), Plant Physiol., 69, 628-631.
[Chinen 1981] Chinen, I.; Nakamura, T.; Fukuda, N. Purification and properties of alpha-galactosidase from immature stalks of Saccharum officinarum (sugar cane) (1981), J. Biochem., 90, 1453-1461.
[Dey 1981b] Dey, P.M.; Kaus, H. alpha-Galactosidase of Proterioochromonas malhamensis (1981), Phytochemistry, 20, 45-48.
[Ueno 1980] Ueno, Y.; Ikami, T.; Yamauchi, R.; Kato, K. Purification and some properties of alpha-galactosidase from tubers of Stachys affinis (1980), Agric. Biol. Chem., 44, 2623-2629.
[Smart 1980] Smart, E.L.; Pharr, D.M. Characterization of alpha-Galactosidas from cucumber leaves (1980), Plant Physiol., 66, 731-734.
[Pederson 1980] Pederson, D.M.; Goodman, R. Isozymes of alpha-Galactosidas from Bacillus stearothermophilus (1980), Can. J. Microbiol., 26, 978-984.
[Dean 1979a] Dean, K.J.; Sweeley, C.C. Studies on human liver alpha-galactosidase. I Purification of alpha-Galactosidas A and its enzymatic properties with glycolipid and oligosaccharide substrates (1979), J. Biol. Chem., 254, 9994-10000.
[Dean 1979b] Dean, K.J.; Sweeley, C.C. Studies on human liver alpha-galactosidase. II Purification and enzymatic properties of alpha-Galactosidas B (alpha-N-acetylgalactosaminidase) (1979), J. Biol. Chem., 254, 10001-10005.
[Adya 1977] Adya, S.; Elbein, A.D. Glycoprotein enzymes secreted by Aspergillus niger: purification and properties of alpha-galactosidase (1977), J. Bacteriol., 129, 850-856.
[Akiba 1976] Akiba, T.; Horikoshi, K. Properties of alpha-galactosidases of alkalophilic bacteria (1976), Agric. Biol. Chem., 40, 1851-1855.
[Kawamura 1976] Kawamura, S.; Kasai, T.; Tanusi, S. Purification ans properties of alpha-galactosidase from Escherichia coli subsp. communior IAM 1272 (1976), Agric. Biol. Chem., 40, 641-648.
[Dey 1994] Dey, P.M.; Wallenfels, K. Isolation and characterization of alpha-Galactosidas from Lens esculanta (1994), Eur. J. Biochem., 50, 107-112.
[Kaji 1972] Kaji, A.; Yoshihara, O. Purification and properties of alpha-galactosidasr produced by Corticium rolfsii (1972), Agric. Biol. Chem., 36, 1335-1342.
[Malhotra 1967] Malhotra, O.P.; Dey.P.M. Purification and physical properties of sweet almond alpha Galactosidas (1967), Biochem. J., 103, 508-513.
[Dhar 1994] Dhar, M.; Mitra, M.; Hata, J.; Butnariu, O.; Smith, D. Purification and characterization of Phaseolus vulgaris alpha-D-galactosidasr isozymes (1994), Biochem. Mol. Biol. Int., 34, 1055-1062.
[Fridjonsson 1999] Fridjonsson, O.; Watzlawick, H.; Gehweiler, A.; Mattes, R. Thermostable alpha-Galactosidas from Bacillus stearothermophilus NUB3621: cloning, sequencing and characterization (1999), FEMS Microbiol. Lett., 176, 147-153.
[Zeilinger 1993] Zeilinger, S.; Kristufek, D.; Arisan-Atac, I.; Hodits, R.; Kubicek, C.P. Conditions of formation, purification, and characterization of an alpha-galactosidase of Trichoderma reesei RUT C-30 (1993), Appl. Biochem. Biotechnol., 59, 1347-1353.
[Liebl 1998] Liebl, W.; Wagner, B.; Schellhase, J. Properties of an alpha-Galactosidas, and structure of its gene galA, within an alpha- and beta-galactoside utilization gene cluster of the hyperthermophilic bacterium Thermotoga maritima (1998), Syst. Appl. Microbiol., 21, 1-11.
[Nadkarni 1992] Nadkarni, M.A.; Nair, C.K.K.; Pandey, N.V.; Pradhan, D.S. Characterization of alpha-galactosidase from Corynebacterium muresepticum and mechanism of its induction (1992), J. Gen. Appl. Microbiol., 38, 23-34.
[Zapater 1990] Zapater, I.G.; Ullah, A.H.J.; Wodzinsky, R.J. Extracellular alpha-galactosidase (e.c. 3.2.1.22) from Aspergillus ficuum NRRL 3135 purification and characterization (1990), Prep. Biochem., 20, 263-296.
[Prendecka 2003] Prendecka, M.; Szyjka, K.; Rogalski, J. Purification and properties of alpha-galactosidase isozymes from Phlebia radiata (2003), Acta Microbiol. Pol., 52, 25-33.
[Ishii 2000] Ishii, S.; Suzuki, Y.; Fan, J.Q. Role of Ser-65 in the activity of alpha-galactosidase A: characterization of a point mutation (S65T) detected in a patient with Fabry disease (2000), Arch. Biochem. Biophys., 377, 228-233.
[Puchart 2000] Puchart, V.; Vrsanska, M.; Bhat, M.K.; Biely, P. Purification and characterization of alpha-galactosidase from a thermophilic fungus Thermomyces lanuginosus (2000), Biochim. Biophys. Acta, 1524, 27-37.
[Sripuan 2003] Sripuan, T.; Aoki, K.; Yamamoto, K.; Tongkao, D.; Kumagai, H. Purification and characterization of thermostable alpha-galactosidase from Ganoderma lucidum (2003), Biosci. Biotechnol. Biochem., 67, 1485-1491.
[Xiao 2000] Xiao, M.; Tanaka, K.; Quian, X.M.; Yamamoto, K.; Kumagai, H. High-yield production and characterization of alpha-galactosidase from Bifidobacterium breve grown on raffinose (2000), Biotechnol. Lett., 22, 747-751.
[Ademark 2001] Ademark, P.; Larsson, M.; Tjerneld, F.; Stalbrand, H. Multiple alpha-galactosidases from Aspergillus niger: purification, characterization and substrate specificities (2001), Enzyme Microb. Technol., 29, 441-448.
[King 2002] King, M.R.; White, B.A.; Blaschek, H.P.; Chassy, B.M.; Mackie, R.I.; Cann, I.K.O. Purification and characterization of a thermostable alpha-galactosidase from Thermoanaerobacterium polysaccharolyticum (2002), J. Agric. Food Chem., 50, 5676-5682.
[Bryant 2001] Bryant, R.J.; Rao, D.R. Purification and characterization of alpha-galactosidase from peanuts (2001), J. Food Biochem., 25, 139-156.
[Miller 2001] Miller, E.S.; Parker, K.N.; Liebl, W.; Lam, D.; Callem, W.; Snead, M.A.; mathur, E.J.; Short, J.M.; Kelly, R.M. alpha-D-Galactosidases from Thermotoga species (2001), Methods Enzymol., 330, 246-260.
[Guimaraes 2001] Guimaraes, V.M.; Tavares de Rezende, S.; Moreira, M.A.; Goncalves de Barros, E.; Felix, C.R. Characterization of alpha-galactosidases from germinating soybean seed and their use for hydrolysis of oligosaccharides (2001), Phytochemistry, 58, 67-73.
[Post 2005] Post, D.A.; Luebke, V.E. Purification, cloning, and properties of alpha-galactosidase from Saccharopolyspora erythraea and its use as a reporter system (2005), Appl. Microbiol. Biotechnol., 67, 91-96.
[Soh 2006] Soh, C.P.; Ali, Z.M.; Lazan, H. Characterisation of an alpha-galactosidase with potential relevance to ripening related texture changes (2006), Phytochemistry, 67, 242-254.
[Comfort 2007] Comfort, D.A.; Bobrov, K.S.; Ivanen, D.R.; Shabalin, K.A.; Harris, J.M.; Kulminskaya, A.A.; Brumer, H.; Kelly, R.M. Biochemical analysis of Thermotoga maritima GH36 alpha-galactosidase (TmGalA) confirms the mechanistic commonality of clan GH-D glycoside hydrolases (2007), Biochemistry, 46, 3319-3330.
[Rezessy-Szabo 2007a] Rezessy-Szabo, J.M.; Nguyen, Q.D.; Hoschke, A.; Braet, C.; Hajos, G.; Claeyssens, M. A novel thermostable alpha -galactosidase from the thermophilic fungus Thermomyces lanuginosus CBS 395.62/b: Purification and characterization (2007), Biochim. Biophys. Acta, 1770, 55-62.
[Ramalingam 2007] Ramalingam, S.T.; Saraswathy, N.; Sadasivam, S.; Subha, K.; Poorani, N. Purification and properties of alpha-galactosidase from white-rot fungus Pleurotus florida (2007), Indian J. Biochem. Biophys., 44, 76-81.
[Brouns 2006] Brouns, S.J.; Smits, N.; Wu, H.; Snijders, A.P; Wright, P.C.; de Vos, W.M.; van der Oost, J. Identification of a novel alpha-galactosidase from the hyperthermophilic archaeon Sulfolobus solfataricus. (2006), J. Bacteriol., 188, 2392-2399.
[Simerska 2007] Simerska, P.; Monti, D.; Cechova, I.; Pelantova, H.; Mackova, M.; Bezouska, K.; Riva, S.; Kren, V. Induction and characterization of an unusual alpha-D-galactosidase from Talaromyces flavus (2007), J. Biotechnol., 128, 61-71.
[Shankar 2009] Shankar, S.K.; Dhananjay, S.K.; Mulimani, V.H. Purification and characterization of thermostable alpha-galactosidase from Aspergillus terreus (GR) (2009), Appl. Biochem. Biotechnol., 152, 275-285.
[Cao 2009a] Cao, Y.; Wang, Y.; Meng, K.; Bai, Y.; Shi, P.; Luo, H.; Yang, P.; Zhou, Z.; Zhang, Z.; Yao, B. A novel protease-resistant alpha-galactosidase with high hydrolytic activity from Gibberella sp. F75: gene cloning, expression, and enzymatic characterization (2009), Appl. Microbiol. Biotechnol., 83, 875-884.
[Sinitsyna 2008] Sinitsyna, O.A.; Fedorova, E.A.; Vakar, I.M.; Kondratieva, E.G.; Rozhkova, A.M.; Sokolova, L.M.; Bubnova, T.M.; Okunev, O.N.; Chulkin, A.M.; Vinetsky, Y.P.; Sinitsyn, A.P. Isolation and characterization of extracellular alpha-galactosidases from Penicillium canescens (2008), Biochemistry (Moscow), 73, 97-106.
[Cao 2008] Cao, Y.; Huang, H.; Meng, K.; Yang, P.; Shi, P.; Wang, Y.; Luo, H.; Zhang, Z.; Wu, N.; Yao, B. Cloning and functional expression of an alpha-galactosidase from Yersinia pestis biovar Microtus str. 91001 (2008), Biosci. Biotechnol. Biochem., 72, 2203-2205.
[Zhao 2008] Zhao, H.; Lu, L.; Xiao, M.; Wang, Q.; Lu, Y.; Liu, C.; Wang, P.; Kumagai, H.; Yamamoto, K. Cloning and characterization of a novel alpha-galactosidase from Bifidobacterium breve 203 capable of synthesizing Gal-alpha-1,4 linkage (2008), FEMS Microbiol. Lett., 285, 278-283.
[Viana 2009] Viana, P.A.; de Rezende, S.T.; Passos, F.M.; Oliveira, J.S.; Teixeira, K.N.; Santos, A.M.; Bemquerer, M.P.; Rosa, J.C.; Santoro, M.M.; Guimaraes, V.M. Debaryomyces hansenii UFV-1 intracellular alpha-galactosidase characterization and comparative studies with the extracellular enzyme (2009), J. Agric. Food Chem., 57, 2515-2522.
[Fialho 2008] Fialho, L.d.S.; Guimaraes, V.M.; Callegari, C.M.; Reis, A.P.; Barbosa, D.S.; Borges, E.E.; Moreira, M.A.; de Rezende, S.T. Characterization and biotechnological application of an acid alpha-galactosidase from Tachigali multijuga Benth. seeds (2008), Phytochemistry, 69, 2579-2585.
[Okuyama 2009] Okuyama, M.; Kitamura, M.; Hondoh, H.; Kang, M.S.; Mori, H.; Kimura, A.; Tanaka, I.; Yao, M. Catalytic mechanism of retaining alpha-galactosidase belonging to glycoside hydrolase family 97 (2009), J. Mol. Biol., 392, 1232-1241.
[Ganesan 2010] Ganesan, M.; Madhukarrao, R.V.; Ramesh, N.G. Design and synthesis of new amino-modified iminocyclitols: selective inhibitors of alpha-galactosidase (2010), Org. Biomol. Chem., 8, 1527-1530.
[Ferreira 2011] Ferreira, J.G.; Reis, A.P.; Guimaraes, V.M.; Falkoski, D.L.; Fialho, L.d.a..S.; de Rezende, S.T. Purification and characterization of Aspergillus terreus alpha-galactosidases and their use for hydrolysis of soymilk oligosaccharides (2011), Appl. Biochem. Biotechnol., 164, 1111-1125.
[Nakai 2010] Nakai, H.; Baumann, M.J.; Petersen, B.O.; Westphal, Y.; Hachem, M.A.; Dilokpimol, A.; Duus, J.?.; Schols, H.A.; Svensson, B. Aspergillus nidulans alpha-galactosidase of glycoside hydrolase family 36 catalyses the formation of alpha-galacto-oligosaccharides by transglycosylation (2010), FEBS J., 277, 3538-3551.
[Fernandez-Leiro 2010b] Fernandez-Leiro, R.; Pereira-Rodriguez, A.; Cerdan, M.E.; Becerra, M.; Sanz-Aparicio, J. Structural analysis of Saccharomyces cerevisiae alpha-galactosidase and its complexes with natural substrates reveals new insights into substrate specificity of GH27 glycosidases (2010), J. Biol. Chem., 285, 28020-28033.
[Simila 2010] Simila, J.; Gernig, A.; Murray, P.; Fernandes, S.; Tuohy, M.G. Cloning and expression of a thermostable alpha-galactosidase from the thermophilic fungus Talaromyces emersonii in the methylotrophic yeast Pichia pastoris (2010), J. Microbiol. Biotechnol., 20, 1653-1663.
[Merceron 2012] Merceron, R.; Foucault, M.; Haser, R.; Mattes, R.; Watzlawick, H.; Gouet, P. The molecular mechanism of thermostable beta-galactosidases AgaA and AgaB explained by X-ray crystallography and mutational studies (2012), J. Biol. Chem., 287, 39642-39652.
[Saad 2012] Saad, R.R.; Fawzi, E.M. Purification and characterization of a thermostable alpha-galactosidase from Thielavia terrestris NRRL 8126 in solid state fermentation (2012), Acta Biol. Hung., 63, 138-150 .
[Brumer III 1999b] Brumer III, H.; Sims, P.; Sinnott, M. Lignocellulose degradation by Phanerochaete chrysosporium Purification and characterization of the main alpha-galactosidase (1999), Biochem. J., 339, 43-53 .
[Rezessy-Szabo 2007b] Rezessy-Szabo, J.M.; Nguyen, Q.D.; Hoschke, A.; Braet, C.; Hajos, G.; Claeyssens, M. A novel thermostable alpha-galactosidase from the thermophilic fungus Thermomyces lanuginosus CBS 395.62/b purification and characterization (2007), Biochim. Biophys. Acta, 1770, 55-62 .
[Katrolia 2012] Katrolia, P.; Jia, H.; Yan, Q.; Song, S.; Jiang, Z.; Xu, H. Characterization of a protease-resistant alpha-galactosidase from the thermophilic fungus Rhizomucor miehei and its application in removal of raffinose family oligosaccharides (2012), Biores. Technol., 110, 578-586 .
[Bobrov 2013] Bobrov, K.; Borisova, A.; Eneyskaya, E.; Ivanen, D.; Shabalin, K.; Kulminskaya, A.; Rychkov, G. Improvement of the efficiency of transglycosylation catalyzed by alpha-galactosidase from Thermotoga maritima by protein engineering (2013), Biochemistry, 78, 1112-1123 .
[Cobucci-Ponzano 2011] Cobucci-Ponzano, B.; Zorzetti, C.; Strazzulli, A.; Carillo, S.; Bedini, E.; Corsaro, M.; Comfort, D.; Kelly, R.; Rossi, M.; Moracci, M. A novel alpha-D-galactosynthase from Thermotoga maritima converts beta-D-galactopyranosyl azide to alpha-galacto-oligosaccharides (2011), Glycobiology, 21, 448-456 .
[Yang 2015] Yang, D.; Tian, G.; Du, F.; Zhao, Y.; Zhao, L.; Wang, H.; Ng, T.B. A fungal alpha-galactosidase from Pseudobalsamia microspora capable of degrading raffinose family oligosaccharides (2015), Appl. Biochem. Biotechnol., 176, 2157-2169 .
[Baffa Junior 2018] Baffa Junior, J.; Viana, P.; de Rezende, S.; Soares, N.; Guimaraes, V. Immobilization of an alpha-galactosidase from Debaryomyces hansenni UFV-1 in cellulose film and its application in oligosaccharides hydrolysis (2018), Food Bioprod. Process., 111, 30-36 .
[Sasaki 2021] Sasaki, Y.; Uchimura, Y.; Kitahara, K.; Fujita, K. Characterization of a GH36 alph-D-galactosidase associated with assimilation of gum arabic in Bifidobacterium longum subsp. longum JCM7052 (2021), J. Appl. Glycosci., 68, 47-52 .